A drug

## Properties
* Formula: C32H38N2O5
* Exact mass: 530.2781
* Mol weight: 530.65

## Efficacy
* Anti-inflammatory, Glucocorticoid receptor agonist

## Targets
* NR3C1 (GR)

## Pathways of the targets
* Neuroactive ligand-receptor interaction (hsa04080)

## Class
* Anti-inflammatory
* DG01955  Corticosteroid
* DG02068  Glucocorticoid

Name of this drug: Cortivazol (USAN)
KEGG drug D03594

## Classification
* Anatomical Therapeutic Chemical (ATC) classification > H SYSTEMIC HORMONAL PREPARATIONS, EXCL. SEX HORMONES AND INSULINS > H02 CORTICOSTEROIDS FOR SYSTEMIC USE > H02A CORTICOSTEROIDS FOR SYSTEMIC USE, PLAIN > H02AB Glucocorticoids > H02AB17 Cortivazol
* Drug groups > Anti-inflammatory > DG01955  Corticosteroid > DG02068  Glucocorticoid
* Target-based classification of drugs > Nuclear receptors > Estrogen like receptors > 3-Ketosteroid receptor > NR3C1 (GR)

## Comment
* ATC code: H02AB17

## Cross-references
* CAS: 1110-40-3
* PubChem: 17397706
* LigandBox: D03594
* J-GLOBAL: J34.127D
